Subunit: METTL6
Organism: Homo sapiens

Complexes listed under this subunit:
METTL6 x2 [PDB; PDB:8owy, PDB:7f1e, PDB:8owx]
SARS1 x2, METTL6 [PDB; PDB:8p7c, PDB:8p7b, PDB:8p7d]